N-Acyl-D-mannosamine (cpd11714) in ModelSEED biochemistry

formula C7H12NO6R, charge 0, mass 207.0; SMILES *C(=O)N[C@@H]1C(O)O[C@H](CO)[C@@H](O)[C@@H]1O

KEGG C00625

Formed in:
- N-Acyl-D-glucosamine <=> N-Acyl-D-mannosamine (rxn06208, EC 5.1.3.8)
Consumed in:
- ATP + N-Acyl-D-mannosamine <=> ADP + H+ + N-Acyl-D-mannosamine 6-phosphate (rxn06206, EC 2.7.1.60)
- NAD + N-Acyl-D-mannosamine <=> NADH + H+ + N-Acyl-D-mannosaminolactone (rxn06207, EC 1.1.1.233)